alpha-Zeacarotene <=> delta-Carotene
KEGG reaction R06961

[Equation]
alpha-Zeacarotene <=> delta-Carotene

[Compounds]
- delta-Carotene (C08586, C40H56)
- alpha-Zeacarotene (C14146, C40H58)

[Substrate-product pairs]
- delta-Carotene / alpha-Zeacarotene (RC01214)

[Comment]
- carotene 7,8-desaturase

[References]
- Cunningham FX Jr et al. Functional analysis of the beta and epsilon lycopene cyclase enzymes of Arabidopsis reveals a mechanism for control of cyclic carotenoid formation. Plant Cell 8:1613-26 (1996) PMID:8837512
